Relations between molecules in a Homo sapiens pathway from PathBank.
These relations were computed from reaction records, so a cited paper may support only one of the underlying steps.

histamine affects HRH1 [PMID 2419744, 11238657, 12147327, 16354729, 18360087, 23333628].
1-phosphatidyl-1D-myo-inositol 4,5-bisphosphate is consumed under control of PLCB1 [PMID 11672421, 11752597, 15219998, 15343367, 17376402].
1-phosphatidyl-1D-myo-inositol 4,5-bisphosphate is used to produce 1D-myo-inositol 1,4,5-trisphosphate [PMID 7486687, 10579907, 11399424, 11672421, 11752597, 13678960 and 5 more]; 1,2-diacyl-sn-glycerol.
PLCB1 controls production of 1D-myo-inositol 1,4,5-trisphosphate [PMID 1319997, 1328213, 1708307, 2558572, 3144974, 7683662 and 35 more]; 1,2-diacyl-sn-glycerol [PMID 1333955, 1374290, 1376928, 1599430, 1644792, 1705565 and 20 more].
ITPR1 controls transport of the chemical calcium(2+) [PMID 1693919, 11413485, 12471263, 15545263, 16920709, 17429043 and 5 more].
Found in complexes with one another: GNAQ, GNB1, GNG2, HRH1 [PMID 7972043, 9238069, 10518015, 15004227, 15782186, 16099817 and 3 more].
GNAQ interacts with PLCB1 [PMID 11753430, 12193606, 16754659].
NFKB1 interacts with PRKCB.

Genes (8): GNAQ, GNB1, GNG2, HRH1, ITPR1, NFKB1, PLCB1, PRKCB
Small molecules (5): 1,2-diacyl-sn-glycerol; 1-phosphatidyl-1D-myo-inositol 4,5-bisphosphate; 1D-myo-inositol 1,4,5-trisphosphate; calcium(2+); histamine

Pathway: Quifenadine H1-Antihistamine Action